# Mercaptopyruvate + [Protein]-L-cysteine <=> Pyruvate + [Protein]-S-sulfanyl-L-cysteine
KEGG reaction R12689

## Equation
Mercaptopyruvate + [Protein]-L-cysteine <=> Pyruvate + [Protein]-S-sulfanyl-L-cysteine

## Compounds
Pyruvate (C00022, C3H4O3)
Mercaptopyruvate (C00957, C3H4O3S)
[Protein]-L-cysteine (C02743, C4H6N2O2SR2)
[Protein]-S-sulfanyl-L-cysteine (C21440, C4H6N2O2S2R2)

## Substrate-product pairs
Pyruvate / Mercaptopyruvate (RC00214)

## Enzymes
3-mercaptopyruvate sulfurtransferase (EC 2.8.1.2)

## Comment
the first step of two-step reaction (see R03105, R12689+R12690)
